Pathway figure: HIV-1 Hijacking of Host ATPases and GTPases That Control Protein Trafficking
Paper: HIV-1 Hijacking of Host ATPases and GTPases That Control Protein Trafficking. Lucas A. Tavares, et al. Front Cell Dev Biol. 2021;9:622610. PMC8295591, F2
Automatic matches of the figure's words to Homo sapiens gene names (unchecked): ABCE1, AN, RAB27A, RANBP1, RANGAP1, RAB7A, RAB11A

Caption: HIV-1 assembly and budding. (A) The host transcriptional machinery transcribes the viral genes. After synthesis in the cytoplasm, Rev associates with RanGDP and Importin-β, forming the complex Rev-Importin-β-RanGDP which is imported into nucleus through nuclear pores (step 1). In the nucleus, the conversion of RanGDP to RanGTP mediated by RRC1 disassemble Rev from Importin-β, allowing Importin-β to be exported back to the cytoplasm (step 2). Rev then binds RRE (present in viral RNA molecules), RanGTP, and Crm1 and the Crm1-RanGTP-Rev-RRE complex exits the nucleus through the nuclear pores (step 3). After the translocation to the cytoplasm, RanGTP is converted to RanGDP by RanGAP1 and RanBP1, allowing the disassembly of the complex, and Crm1 is imported again to the nucleus while transported viral RNAs are free to be translated (step 4). (B) Env is synthesized in association with the ER membrane and transported to the Golgi complex. After reaching the Golgi, Env is transported to the PM, where new HIV-1 particles are formed. This trafficking occurs via transport vesicles that require ARF-1 GTPase. Rab GTPases control several steps of HIV-1 structural protein trafficking in endosomes. Rab7A is required for mature Env incorporation into nascent virus particles. Rab9 was proposed to Env and Gag from the endolysosomal pathway back to the Golgi complex. This process reroutes HIV-1 proteins to virus assembly sites at the PM. Rab11 controls the pathway that recycles Env from the cell surface to endosomes and back to the PM. Rab27a activity helps to target Gag to virus assembly sites at the PM. Moreover, Rab8 and Rab7L1 (Rab29) activity are exploited by HIV-1 during trans-infection from dendritic cells (DCs) to target T cells via virological synapses (not shown). L.E., late endosomes; E.E., early endosomes; R.E., recycling endosomes. (C) Finally, ABCE1 facilitates Gag organization at the cell surface, where the ESCRT machinery and the AAA-ATPase VPS4 facilitate virus particle release. The red electric ray symbols represent critical steps in the transport of viral factors that require energy.
